Reaction: octanoyl-[acyl-carrier protein] + H2O = Acyl-carrier protein + octanoate
Not balanced or not checked.

The same reaction in each source database:
- KEGG: Octanoyl-[acp] + H2O <=> Acyl-carrier protein + Octanoic acid

Names: octanoyl-[acyl-carrier protein] hydrolase; dodecanoyl-[acyl-carrier-protein] hydrolase
EC numbers: 3.1.2.21 (dodecanoyl-[acyl-carrier-protein] hydrolase)
Source identifiers: KEGG R08157
MetaNetX MNXR150152
